Reaction: NADH (MNXM10) + 3-oxo-(5Z)-dodecenoyl-CoA (MNXM147856) + H(+) (MNXM1) = 3(S)-3-hydroxydodecen-(5Z)-oyl-CoA (MNXM731196) + NAD(+) (MNXM8)
Mass and charge balanced.
Compounds:
- NADH (MNXM10; chebi:57945), C21H27N7O14P2, charge -2, SMILES NC(=O)C1=CN([C@@H]2O[C@H](COP(=O)([O-])OP(=O)([O-])OC[C@H]3O[C@@H](N4C=NC5=C4N=CN=C5N)[C@H](O)[C@@H]3O)[C@@H](O)[C@H]2O)C=CC1
- 3-oxo-(5Z)-dodecenoyl-CoA (MNXM147856; chebi:232696), C33H50N7O18P3S, charge -4, SMILES CCCCCC/C=C\CC(=O)CC(=O)SCCNC(=O)CCNC(=O)[C@H](O)C(C)(C)COP(=O)([O-])OP(=O)([O-])OC[C@H]1O[C@@H](N2C=NC3=C2N=CN=C3N)[C@H](O)[C@@H]1OP(=O)([O-])[O-]
- H(+) (MNXM1; mnx:PROTON), H, charge 1, SMILES [H+]
- 3(S)-3-hydroxydodecen-(5Z)-oyl-CoA (MNXM731196; biggM:CE2597), C33H52N7O18P3S, charge -4, SMILES CCCCCC/C=C\C[C@H](O)CC(=O)SCCNC(=O)CCNC(=O)C(O)C(C)(C)COP(=O)([O-])OP(=O)([O-])OC[C@H]1O[C@@H](N2C=NC3=C(N)N=CN=C32)[C@@H](O)[C@H]1OP(=O)([O-])[O-]
- NAD(+) (MNXM8; chebi:57540), C21H26N7O14P2, charge -1, SMILES NC(=O)C1=CC=C[N+]([C@@H]2O[C@H](COP(=O)([O-])OP(=O)([O-])OC[C@H]3O[C@@H](N4C=NC5=C4N=CN=C5N)[C@H](O)[C@@H]3O)[C@@H](O)[C@H]2O)=C1

The same reaction in each source database:
- BiGG: H+ + Nicotinamide adenine dinucleotide - reduced + 3-oxolaur-cis-5-enoyl-CoA = Nicotinamide adenine dinucleotide + 3(S)-3-hydroxydodecen-(5Z)-oyl-CoA

Names: RE2910

Source identifiers: BiGG RE2910C
MetaNetX MNXR103759
